MNXR180173: RXN-7678-(NADP)

Reaction: Chlorophyll b (MNXM1108242) + NADPH (MNXM738702) = 7-hydroxy-chlorophyll a (MNXM489413) + NADP(+) (MNXM5)
Not balanced or not checked.

The same reaction in each source database:
- ModelSEED rxn32496 (RXN-7678-(NADP); rxn1274_c): NADPH + H+ + Chlorophyll b = NADP + 7-hydroxy-chlorophyll a
